SynGO synapse annotation of Dnm1l
GO-CAM causal activity model. Organism: Rattus norvegicus.
Rationale: Drp1 is found at synaptic vesicle membranes with the presynaptic vesicle marker synaptophysin 17/11/2017 Pim - I have removed the 'extrinsic component of ...' element of the selected term because the mode of membrane interaction was not addressed in the presented data.. Experimental description: From the methods, "Primary rat hippocampal neurons were prepared as described previously..."
Gene products: Dnm1l

Annotated activities:
1. activity of Dnm1l [cell-based assay, electron microscopy, immunodetection assay: PMID 23792689]
   occurs in: synaptic vesicle membrane (part of hippocampal formation) [PMID 23792689]